MNXR161369: Phospholipid: diacylglycerol acyltransferase (16:1(9Z)/16:1(9Z)/18:3(6Z,9Z,12Z))

Reaction: 1-20:5(5Z,8Z,11Z,14Z,17Z)-2-lysophosphatidylethanolamine (MNXM1091657) + Triacylglycerol (16:1(9Z)/16:1(9Z)/18:3(6Z,9Z,12Z)) (MNXM1094198) = Phosphatidylethanolamine(20:5(5Z,8Z,11Z,14Z,17Z)/18:3(6Z,9Z,12Z)) (MNXM1093906) + 1,2-Diacyl-sn-glycerol (dihexadec-9-enoyl, n-C16:1) (MNXM3774)
Not balanced or not checked.
Compounds:
- 1-20:5(5Z,8Z,11Z,14Z,17Z)-2-lysophosphatidylethanolamine (MNXM1091657; biggM:1agpe205)
- Triacylglycerol (16:1(9Z)/16:1(9Z)/18:3(6Z,9Z,12Z)) (MNXM1094198; biggM:tag1619Z1619Z183n6)
- Phosphatidylethanolamine(20:5(5Z,8Z,11Z,14Z,17Z)/18:3(6Z,9Z,12Z)) (MNXM1093906; biggM:pe205n3183n6)
- 1,2-Diacyl-sn-glycerol (dihexadec-9-enoyl, n-C16:1) (MNXM3774; biggM:12dgr161), C35H64O5, charge 0, SMILES CCCCCCC=CCCCCCCCC(=O)OCC(CO)OC(=O)CCCCCCCC=CCCCCCC

The same reaction in each source database:
- BiGG PLDAGAT_HDE_HDE_GLNA_PE_15_c (Phospholipid: diacylglycerol acyltransferase (16:1(9Z)/16:1(9Z)/18:3(6Z,9Z,12Z))): 1-20:5(5Z,8Z,11Z,14Z,17Z)-2-lysophosphatidylethanolamine + Triacylglycerol (16:1(9Z)/16:1(9Z)/18:3(6Z,9Z,12Z)) = 1,2-Diacyl-sn-glycerol (dihexadec-9-enoyl, n-C16:1) + Phosphatidylethanolamine(20:5(5Z,8Z,11Z,14Z,17Z)/18:3(6Z,9Z,12Z))
